Regulon: FMN regulon
Species: Psychromonas sp. CNPT3
Database: RegPrecise 3
Biological process: Riboflavin biosynthesis
Effector: Flavin mononucleotide
Regulator family: RF00050
Regulog: FMN - Psychromonadaceae/Aeromonadales
Regulator type: RNA regulatory element
Size: 1 genes in 1 operons
Method: comparative genomics reconstruction; positions are relative to the first gene's start codon

Regulated operons:
- ribB. Element: ACTATTCTCAGGGCG... at -251 (score 117.4). Genes: ribB (PCNPT3_11584): 3,4-dihydroxy-2-butanone 4-phosphate synthase.
